# KPNA1-KPNB1 complex

Organism: Homo sapiens
Source: CORUM
Cell line: in vitro
Purification: surface plasmon resonance; fluorescence microscopy
Reference: PMID 10523667

The KPNA1-KPNB1 complex was shown to perform the nuclear import of proteins such as the shuttling RNA-binding protein hnRNP K and the chromatin-bound protein RCC1.

Subunits (2):
- KPNB1 (karyopherin subunit beta 1): Importin subunit beta-1
- KPNA1 (karyopherin subunit alpha 1): Importin subunit alpha-5

Synonyms: Importin alpha5-importin beta complex
Functions: nucleus; cytoplasm; protein import into nucleus
